Cholic Acid
Rattus norvegicus, Comparative Toxicogenomics Database, MeSH D019826

Cholic Acid results in decreased expression of mRNA:
- Cldn1, Cldn2, Muc2, Nr1h4, Reg3b, Reg3g (PMID 35584729)
- Cyp27a1 (PMID 7832767)

Cholic Acid results in increased expression of mRNA:
- Abcb11, Nr0b2 (PMID 14684380)
- Chrm2, Fabp6 (PMID 35584729)

Cholic Acid results in decreased expression of protein:
- Cldn1, Cldn2, Slc10a2 (PMID 35584729)

Cholic Acid results in decreased activity of protein:
- Cyp2a1, Cyp2c11, Cyp3a2 (PMID 8889968)

Cholic Acid results in increased phosphorylation of protein:
- Myl9 (PMID 35584729)

Cholic Acid affects the expression of mRNA:
- Slc10a2 (PMID 35584729)

Interactions in context:
- [Cholesterol, Dietary co-treated with Cholic Acid] results in increased expression of ABCA1 mRNA (PMID 14684380)
- [Cholesterol, Dietary co-treated with Cholic Acid] results in increased expression of ABCB11 mRNA (PMID 14684380)
- [Cholesterol, Dietary co-treated with Cholic Acid] results in increased expression of ACACA mRNA (PMID 33845646)
- zingerone inhibits the reaction [[Cholesterol, Dietary co-treated with Cholic Acid] results in increased expression of ACACA mRNA] (PMID 33845646)
- [Cholesterol, Dietary co-treated with Cholic Acid] results in decreased expression of ACOX1 mRNA (PMID 33845646)
- zingerone inhibits the reaction [[Cholesterol, Dietary co-treated with Cholic Acid] results in decreased expression of ACOX1 mRNA] (PMID 33845646)
- [Cholesterol, Dietary co-treated with Cholic Acid] results in increased expression of ACSL1 mRNA (PMID 33845646)
- zingerone inhibits the reaction [[Cholesterol, Dietary co-treated with Cholic Acid] results in increased expression of ACSL1 mRNA] (PMID 33845646)
- AKR1C4 protein results in increased abundance of Cholic Acid (PMID 3468121)
- [Cholesterol co-treated with Cholic Acid] results in decreased activity of CAT protein (PMID 16933029)
- [Cholesterol, Dietary co-treated with Cholic Acid] results in decreased activity of CAT protein (PMID 33845646)
- lupeol inhibits the reaction [[Cholesterol co-treated with Cholic Acid] results in decreased activity of CAT protein] (PMID 16933029)
- lupeol linoleate inhibits the reaction [[Cholesterol co-treated with Cholic Acid] results in decreased activity of CAT protein] (PMID 16933029)
- zingerone inhibits the reaction [[Cholesterol, Dietary co-treated with Cholic Acid] results in decreased activity of CAT protein] (PMID 33845646)
- [Cholesterol, Dietary co-treated with Cholic Acid] results in decreased expression of CPT1A mRNA (PMID 33845646)
- zingerone inhibits the reaction [[Cholesterol, Dietary co-treated with Cholic Acid] results in decreased expression of CPT1A mRNA] (PMID 33845646)
- [CYP3A23-3A1 gene mutant form co-treated with CYP3A2 gene mutant form] results in increased abundance of Cholic Acid (PMID 34461081)
- [Cholesterol, Dietary co-treated with Cholic Acid] results in decreased activity of CYP7A1 protein (PMID 14684380)
- [Cholesterol, Dietary co-treated with Cholic Acid] results in decreased expression of CYP7A1 mRNA (PMID 14684380)
- [Cholesterol, Dietary co-treated with Cholic Acid] results in increased expression of FASN mRNA (PMID 33845646)
- zingerone inhibits the reaction [[Cholesterol, Dietary co-treated with Cholic Acid] results in increased expression of FASN mRNA] (PMID 33845646)
- Cholic Acid binds to [GSTA1 protein co-treated with GSTA1 protein] (PMID 3783048)
- Cholic Acid binds to [GSTA3 protein co-treated with GSTA1 protein] (PMID 3783048)
- Glutathione inhibits the reaction [Cholic Acid binds to [GSTA3 protein co-treated with GSTA1 protein]] (PMID 3783048)
- Cholic Acid binds to and results in decreased activity of GSTA4 protein (PMID 3954743)
- Cholic Acid binds to and results in decreased activity of GSTM1 protein (PMID 3954743)
- Cholic Acid binds to and results in decreased activity of GSTM2 protein (PMID 3954743)
- Atorvastatin inhibits the reaction [[Cholesterol co-treated with Cholic Acid] results in decreased expression of HMGCR mRNA] (PMID 30273964)
- Atorvastatin inhibits the reaction [[Cholesterol co-treated with Cholic Acid] results in increased activity of HMGCR protein] (PMID 30273964)
- [Cholesterol co-treated with Cholic Acid] results in decreased expression of HMGCR mRNA (PMID 30273964)
- [Cholesterol co-treated with Cholic Acid] results in increased activity of HMGCR protein (PMID 30273964)
- Proanthocyanidins inhibits the reaction [[Cholesterol co-treated with Cholic Acid] results in decreased expression of HMGCR mRNA] (PMID 30273964)
- Proanthocyanidins inhibits the reaction [[Cholesterol co-treated with Cholic Acid] results in increased activity of HMGCR protein] (PMID 30273964)
- Atorvastatin inhibits the reaction [[Cholesterol co-treated with Cholic Acid] results in decreased expression of HNF4A mRNA] (PMID 30273964)
- [Cholesterol co-treated with Cholic Acid] results in decreased expression of HNF4A mRNA (PMID 30273964)
- Proanthocyanidins inhibits the reaction [[Cholesterol co-treated with Cholic Acid] results in decreased expression of HNF4A mRNA] (PMID 30273964)
- Atorvastatin inhibits the reaction [[Cholesterol co-treated with Cholic Acid] results in increased activity of LCAT protein] (PMID 30273964)
- [Cholesterol co-treated with Cholic Acid] results in increased activity of LCAT protein (PMID 30273964)
- Proanthocyanidins inhibits the reaction [[Cholesterol co-treated with Cholic Acid] results in increased activity of LCAT protein] (PMID 30273964)
- Atorvastatin inhibits the reaction [[Cholesterol co-treated with Cholic Acid] results in decreased expression of LDLR mRNA] (PMID 30273964)
- [Cholesterol co-treated with Cholic Acid] results in decreased expression of LDLR mRNA (PMID 30273964)
- Proanthocyanidins inhibits the reaction [[Cholesterol co-treated with Cholic Acid] results in decreased expression of LDLR mRNA] (PMID 30273964)
- Atorvastatin inhibits the reaction [[Cholesterol co-treated with Cholic Acid] results in increased activity of LPL protein] (PMID 30273964)
- [Cholesterol co-treated with Cholic Acid] results in increased activity of LPL protein (PMID 30273964)
- [Cholesterol, Dietary co-treated with Cholic Acid] results in increased expression of LPL mRNA (PMID 14684380)
- Proanthocyanidins inhibits the reaction [[Cholesterol co-treated with Cholic Acid] results in increased activity of LPL protein] (PMID 30273964)
- [Cholesterol, Dietary co-treated with Cholic Acid] results in increased expression of NR0B2 mRNA (PMID 14684380)
- [Cholesterol, Dietary co-treated with Cholic Acid] results in increased activity of NR1H3 protein (PMID 14684380)
- [Cholesterol, Dietary co-treated with Cholic Acid] results in increased expression of NR1H3 mRNA (PMID 33845646)
- zingerone inhibits the reaction [[Cholesterol, Dietary co-treated with Cholic Acid] results in increased expression of NR1H3 mRNA] (PMID 33845646)
- [Cholesterol, Dietary co-treated with Cholic Acid] results in increased activity of NR1H4 protein (PMID 14684380)
- Atorvastatin inhibits the reaction [[Cholesterol co-treated with Cholic Acid] results in decreased secretion of PON1 protein] (PMID 30273964)
- [Cholesterol co-treated with Cholic Acid] results in decreased secretion of PON1 protein (PMID 30273964)
- Proanthocyanidins inhibits the reaction [[Cholesterol co-treated with Cholic Acid] results in decreased secretion of PON1 protein] (PMID 30273964)
- [Cholesterol, Dietary co-treated with Cholic Acid] results in decreased expression of PPARA mRNA (PMID 33845646)
- zingerone inhibits the reaction [[Cholesterol, Dietary co-treated with Cholic Acid] results in decreased expression of PPARA mRNA] (PMID 33845646)
- [Cholesterol, Dietary co-treated with Cholic Acid] results in increased expression of SREBF1 mRNA (PMID 33845646)
- zingerone inhibits the reaction [[Cholesterol, Dietary co-treated with Cholic Acid] results in increased expression of SREBF1 mRNA] (PMID 33845646)
- [Cholesterol, Dietary co-treated with Cholic Acid] results in increased expression of TNNI3 protein (PMID 33845646)
- zingerone inhibits the reaction [[Cholesterol, Dietary co-treated with Cholic Acid] results in increased expression of TNNI3 protein] (PMID 33845646)

Effects on cell and tissue processes:
- Cholic Acid results in increased arachidonic acid metabolic process, in Colon, Intestinal Mucosa (PMID 6438153)
- [Cholic Acid results in increased arachidonic acid metabolic process] which results in increased secretion of Arachidonic Acid, in Colon, Intestinal Mucosa (PMID 6438153)
- Cholic Acid affects bile acid metabolic process, in Feces (PMID 35584729)
- Cholic Acid affects bile acid metabolic process, in Jejunum, Gastrointestinal Contents (PMID 35584729)
- Cholic Acid affects bile acid metabolic process, in Ileum, Gastrointestinal Contents (PMID 35584729)
- Cholic Acid affects bile acid metabolic process, in Cecum, Gastrointestinal Contents (PMID 35584729)
- Cholic Acid affects bile acid metabolic process, in Colon, Gastrointestinal Contents (PMID 35584729)
- Cholic Acid affects bile acid metabolic process, in Ileum, Intestinal Mucosa (PMID 35584729)
- Cholic Acid affects bile acid metabolic process, in Colon, Intestinal Mucosa (PMID 35584729)
- Cholic Acid affects bile acid metabolic process, in Portal System, Plasma (PMID 35584729)
- [Cholic Acid affects bile acid metabolic process] which results in decreased abundance of 7-ketodeoxycholic acid, in Ileum, Gastrointestinal Contents (PMID 35584729)
- [Cholic Acid affects bile acid metabolic process] which results in decreased abundance of Chenodeoxycholic Acid, in Jejunum, Gastrointestinal Contents (PMID 35584729)
- [Cholic Acid affects bile acid metabolic process] which results in decreased abundance of Chenodeoxycholic Acid, in Ileum, Gastrointestinal Contents (PMID 35584729)
- [Cholic Acid affects bile acid metabolic process] which results in decreased abundance of Glycochenodeoxycholic Acid, in Jejunum, Gastrointestinal Contents (PMID 35584729)
- [Cholic Acid affects bile acid metabolic process] which results in decreased abundance of Lithocholic Acid, in Ileum, Gastrointestinal Contents (PMID 35584729)
- [Cholic Acid affects bile acid metabolic process] which results in decreased abundance of muricholic acid, in Jejunum, Gastrointestinal Contents (PMID 35584729)
- [Cholic Acid affects bile acid metabolic process] which results in decreased abundance of muricholic acid, in Ileum, Gastrointestinal Contents (PMID 35584729)
- [Cholic Acid affects bile acid metabolic process] which results in decreased abundance of muricholic acid, in Ileum, Intestinal Mucosa (PMID 35584729)
- [Cholic Acid affects bile acid metabolic process] which results in decreased abundance of Taurochenodeoxycholic Acid, in Ileum, Intestinal Mucosa (PMID 35584729)
- [Cholic Acid affects bile acid metabolic process] which results in decreased abundance of Taurolithocholic Acid, in Jejunum, Gastrointestinal Contents (PMID 35584729)
- [Cholic Acid affects bile acid metabolic process] which results in decreased abundance of tauromuricholic acid, in Ileum, Intestinal Mucosa (PMID 35584729)
- [Cholic Acid affects bile acid metabolic process] which results in decreased abundance of ursocholic acid, in Ileum, Gastrointestinal Contents (PMID 35584729)
- [Cholic Acid affects bile acid metabolic process] which results in decreased abundance of Ursodeoxycholic Acid, in Ileum, Gastrointestinal Contents (PMID 35584729)
- [Cholic Acid affects bile acid metabolic process] which results in increased abundance of 12-ketolithocholic acid, in Feces (PMID 35584729)
- [Cholic Acid affects bile acid metabolic process] which results in increased abundance of 12-ketolithocholic acid, in Cecum, Gastrointestinal Contents (PMID 35584729)
- [Cholic Acid affects bile acid metabolic process] which results in increased abundance of 12-ketolithocholic acid, in Colon, Gastrointestinal Contents (PMID 35584729)
- [Cholic Acid affects bile acid metabolic process] which results in increased abundance of 7-ketodeoxycholic acid, in Feces (PMID 35584729)
- [Cholic Acid affects bile acid metabolic process] which results in increased abundance of 7-ketodeoxycholic acid, in Cecum, Gastrointestinal Contents (PMID 35584729)
- [Cholic Acid affects bile acid metabolic process] which results in increased abundance of Cholic Acid, in Feces (PMID 35584729)
- [Cholic Acid affects bile acid metabolic process] which results in increased abundance of Cholic Acid, in Cecum, Gastrointestinal Contents (PMID 35584729)
- [Cholic Acid affects bile acid metabolic process] which results in increased abundance of Deoxycholic Acid, in Feces (PMID 35584729)
- [Cholic Acid affects bile acid metabolic process] which results in increased abundance of Deoxycholic Acid, in Cecum, Gastrointestinal Contents (PMID 35584729)
- [Cholic Acid affects bile acid metabolic process] which results in increased abundance of Deoxycholic Acid, in Colon, Gastrointestinal Contents (PMID 35584729)
- [Cholic Acid affects bile acid metabolic process] which results in increased abundance of Deoxycholic Acid, in Ileum, Intestinal Mucosa (PMID 35584729)
- [Cholic Acid affects bile acid metabolic process] which results in increased abundance of Deoxycholic Acid, in Colon, Intestinal Mucosa (PMID 35584729)
- [Cholic Acid affects bile acid metabolic process] which results in increased abundance of Glycocholic Acid, in Jejunum, Gastrointestinal Contents (PMID 35584729)
- [Cholic Acid affects bile acid metabolic process] which results in increased abundance of Glycocholic Acid, in Ileum, Gastrointestinal Contents (PMID 35584729)
- [Cholic Acid affects bile acid metabolic process] which results in increased abundance of Glycodeoxycholic Acid, in Ileum, Gastrointestinal Contents (PMID 35584729)
- [Cholic Acid affects bile acid metabolic process] which results in increased abundance of Lithocholic Acid, in Feces (PMID 35584729)
- [Cholic Acid affects bile acid metabolic process] which results in increased abundance of muricholic acid, in Feces (PMID 35584729)
- [Cholic Acid affects bile acid metabolic process] which results in increased abundance of Taurocholic Acid, in Jejunum, Gastrointestinal Contents (PMID 35584729)
- [Cholic Acid affects bile acid metabolic process] which results in increased abundance of Taurocholic Acid, in Ileum, Gastrointestinal Contents (PMID 35584729)
- [Cholic Acid affects bile acid metabolic process] which results in increased abundance of Taurocholic Acid, in Ileum, Intestinal Mucosa (PMID 35584729)
- [Cholic Acid affects bile acid metabolic process] which results in increased abundance of Taurodeoxycholic Acid, in Jejunum, Gastrointestinal Contents (PMID 35584729)
- [Cholic Acid affects bile acid metabolic process] which results in increased abundance of Taurodeoxycholic Acid, in Ileum, Gastrointestinal Contents (PMID 35584729)
- [Cholic Acid affects bile acid metabolic process] which results in increased abundance of Taurodeoxycholic Acid, in Ileum, Intestinal Mucosa (PMID 35584729)
- [Cholic Acid affects bile acid metabolic process] which results in increased abundance of Taurodeoxycholic Acid, in Portal System, Plasma (PMID 35584729)
- [Cholic Acid affects bile acid metabolic process] which results in increased abundance of ursocholic acid, in Feces (PMID 35584729)
- [Cholic Acid affects bile acid metabolic process] which results in increased abundance of ursocholic acid, in Cecum, Gastrointestinal Contents (PMID 35584729)
- [Isoniazid results in increased bile acid metabolic process] which results in increased abundance of Cholic Acid, in Serum (PMID 32673658)
- obeticholic acid inhibits the reaction [[Isoniazid results in increased bile acid metabolic process] which results in increased abundance of Cholic Acid], in Serum (PMID 32673658)
- [Saccharin affects bile acid metabolic process] which results in decreased abundance of Cholic Acid, in Plasma (PMID 35588986)
- [Tobramycin affects bile acid metabolic process] which results in increased metabolism of Cholic Acid, in Feces (PMID 36074177)
- [Vancomycin affects bile acid metabolic process] which results in decreased abundance of Cholic Acid, in Portal System, Plasma (PMID 35584729)
- [Vancomycin co-treated with Cholic Acid] affects bile acid metabolic process, in Feces (PMID 35584729)
- [[Vancomycin co-treated with Cholic Acid] affects bile acid metabolic process] which results in increased abundance of Cholic Acid, in Feces (PMID 35584729)
- Vancomycin inhibits the reaction [Cholic Acid affects bile acid metabolic process], in Feces (PMID 35584729)
- Vancomycin inhibits the reaction [Cholic Acid affects bile acid metabolic process], in Ileum, Gastrointestinal Contents (PMID 35584729)
- Vancomycin inhibits the reaction [Cholic Acid affects bile acid metabolic process], in Cecum, Gastrointestinal Contents (PMID 35584729)
- Vancomycin inhibits the reaction [Cholic Acid affects bile acid metabolic process], in Portal System, Plasma (PMID 35584729)
- Vancomycin inhibits the reaction [[Cholic Acid affects bile acid metabolic process] which results in increased abundance of Deoxycholic Acid], in Feces (PMID 35584729)
- Vancomycin inhibits the reaction [[Cholic Acid affects bile acid metabolic process] which results in increased abundance of Deoxycholic Acid], in Cecum, Gastrointestinal Contents (PMID 35584729)
- Vancomycin inhibits the reaction [[Cholic Acid affects bile acid metabolic process] which results in increased abundance of Taurodeoxycholic Acid], in Ileum, Gastrointestinal Contents (PMID 35584729)
- Vancomycin inhibits the reaction [[Cholic Acid affects bile acid metabolic process] which results in increased abundance of Taurodeoxycholic Acid], in Portal System, Plasma (PMID 35584729)
- Vancomycin inhibits the reaction [[Cholic Acid affects bile acid metabolic process] which results in increased abundance of ursocholic acid], in Cecum, Gastrointestinal Contents (PMID 35584729)
- [Troglitazone results in decreased bile acid secretion] which results in increased abundance of Cholic Acid, in Serum (PMID 29146462)
- [Cholesterol, Dietary co-treated with Cholic Acid] results in increased creatine kinase activity, in Serum (PMID 33845646)
- zingerone inhibits the reaction [[Cholesterol, Dietary co-treated with Cholic Acid] results in increased creatine kinase activity], in Serum (PMID 33845646)
- [Cholesterol, Dietary co-treated with Cholic Acid] affects glutathione metabolic process, in Plasma (PMID 33845646)
- [Cholesterol, Dietary co-treated with Cholic Acid] affects glutathione metabolic process, in Heart (PMID 33845646)
- [[Cholesterol, Dietary co-treated with Cholic Acid] affects glutathione metabolic process] which results in decreased abundance of Glutathione, in Plasma (PMID 33845646)
- [[Cholesterol, Dietary co-treated with Cholic Acid] affects glutathione metabolic process] which results in decreased abundance of Glutathione, in Heart (PMID 33845646)
- zingerone inhibits the reaction [[[Cholesterol, Dietary co-treated with Cholic Acid] affects glutathione metabolic process] which results in decreased abundance of Glutathione], in Plasma (PMID 33845646)
- zingerone inhibits the reaction [[[Cholesterol, Dietary co-treated with Cholic Acid] affects glutathione metabolic process] which results in decreased abundance of Glutathione], in Heart (PMID 33845646)
- [Cholesterol, Dietary co-treated with Cholic Acid] results in decreased glutathione peroxidase activity, in Erythrocytes (PMID 33845646)
- [Cholesterol, Dietary co-treated with Cholic Acid] results in decreased glutathione peroxidase activity, in Heart (PMID 33845646)
- zingerone inhibits the reaction [[Cholesterol, Dietary co-treated with Cholic Acid] results in decreased glutathione peroxidase activity], in Erythrocytes (PMID 33845646)
- zingerone inhibits the reaction [[Cholesterol, Dietary co-treated with Cholic Acid] results in decreased glutathione peroxidase activity], in Heart (PMID 33845646)
- Atorvastatin inhibits the reaction [[Cholesterol co-treated with Cholic Acid] results in decreased lipid homeostasis], in Liver (PMID 30273964)
- Atorvastatin inhibits the reaction [[[Cholesterol co-treated with Cholic Acid] results in decreased lipid homeostasis] which results in increased abundance of Cholesterol], in Liver (PMID 30273964)
- Atorvastatin inhibits the reaction [[[Cholesterol co-treated with Cholic Acid] results in decreased lipid homeostasis] which results in increased abundance of Triglycerides], in Liver (PMID 30273964)
- [Cholesterol co-treated with Cholic Acid] results in decreased lipid homeostasis, in Liver (PMID 30273964)
- [[Cholesterol co-treated with Cholic Acid] results in decreased lipid homeostasis] which results in increased abundance of Cholesterol, in Liver (PMID 30273964)
- [[Cholesterol co-treated with Cholic Acid] results in decreased lipid homeostasis] which results in increased abundance of Triglycerides, in Liver (PMID 30273964)
- Proanthocyanidins inhibits the reaction [[Cholesterol co-treated with Cholic Acid] results in decreased lipid homeostasis], in Liver (PMID 30273964)
- Proanthocyanidins inhibits the reaction [[[Cholesterol co-treated with Cholic Acid] results in decreased lipid homeostasis] which results in increased abundance of Cholesterol], in Liver (PMID 30273964)
- Proanthocyanidins inhibits the reaction [[[Cholesterol co-treated with Cholic Acid] results in decreased lipid homeostasis] which results in increased abundance of Triglycerides], in Liver (PMID 30273964)
- [Cholesterol, Dietary co-treated with Cholic Acid] affects lipid metabolic process, in Plasma (PMID 33845646)
- [[Cholesterol, Dietary co-treated with Cholic Acid] affects lipid metabolic process] which results in increased abundance of Fatty Acids, Nonesterified, in Plasma (PMID 33845646)
- [[Cholesterol, Dietary co-treated with Cholic Acid] affects lipid metabolic process] which results in increased abundance of Triglycerides, in Plasma (PMID 33845646)
- zingerone inhibits the reaction [[[Cholesterol, Dietary co-treated with Cholic Acid] affects lipid metabolic process] which results in increased abundance of Fatty Acids, Nonesterified], in Plasma (PMID 33845646)
- zingerone inhibits the reaction [[[Cholesterol, Dietary co-treated with Cholic Acid] affects lipid metabolic process] which results in increased abundance of Triglycerides], in Plasma (PMID 33845646)
- Atorvastatin inhibits the reaction [[Cholesterol co-treated with Cholic Acid] results in increased lipid oxidation], in Liver (PMID 30273964)
- Atorvastatin inhibits the reaction [[[Cholesterol co-treated with Cholic Acid] results in increased lipid oxidation] which results in increased abundance of Malondialdehyde], in Liver (PMID 30273964)
- [Cholesterol co-treated with Cholic Acid] results in increased lipid oxidation, in Liver (PMID 30273964)
- [[Cholesterol co-treated with Cholic Acid] results in increased lipid oxidation] which results in increased abundance of Malondialdehyde, in Liver (PMID 30273964)
- [Cholesterol, Dietary co-treated with Cholic Acid] results in increased lipid oxidation, in Plasma (PMID 33845646)
- [Cholesterol, Dietary co-treated with Cholic Acid] results in increased lipid oxidation, in Heart (PMID 33845646)
- [[Cholesterol, Dietary co-treated with Cholic Acid] results in increased lipid oxidation] which results in increased abundance of Lipid Peroxides, in Plasma (PMID 33845646)
- [[Cholesterol, Dietary co-treated with Cholic Acid] results in increased lipid oxidation] which results in increased abundance of Lipid Peroxides, in Heart (PMID 33845646)
- [[Cholesterol, Dietary co-treated with Cholic Acid] results in increased lipid oxidation] which results in increased abundance of Thiobarbituric Acid Reactive Substances, in Plasma (PMID 33845646)
- [[Cholesterol, Dietary co-treated with Cholic Acid] results in increased lipid oxidation] which results in increased abundance of Thiobarbituric Acid Reactive Substances, in Heart (PMID 33845646)
- Proanthocyanidins inhibits the reaction [[Cholesterol co-treated with Cholic Acid] results in increased lipid oxidation], in Liver (PMID 30273964)
- Proanthocyanidins inhibits the reaction [[[Cholesterol co-treated with Cholic Acid] results in increased lipid oxidation] which results in increased abundance of Malondialdehyde], in Liver (PMID 30273964)
- zingerone inhibits the reaction [[[Cholesterol, Dietary co-treated with Cholic Acid] results in increased lipid oxidation] which results in increased abundance of Lipid Peroxides], in Plasma (PMID 33845646)
- zingerone inhibits the reaction [[[Cholesterol, Dietary co-treated with Cholic Acid] results in increased lipid oxidation] which results in increased abundance of Lipid Peroxides], in Heart (PMID 33845646)
- zingerone inhibits the reaction [[[Cholesterol, Dietary co-treated with Cholic Acid] results in increased lipid oxidation] which results in increased abundance of Thiobarbituric Acid Reactive Substances], in Plasma (PMID 33845646)
- zingerone inhibits the reaction [[[Cholesterol, Dietary co-treated with Cholic Acid] results in increased lipid oxidation] which results in increased abundance of Thiobarbituric Acid Reactive Substances], in Heart (PMID 33845646)
- Cholic Acid results in increased lipoxygenase pathway, in Colon, Intestinal Mucosa (PMID 6438153)
- [Cholic Acid results in increased lipoxygenase pathway] which results in increased abundance of 12-Hydroxy-5,8,10,14-eicosatetraenoic Acid, in Colon, Intestinal Mucosa (PMID 6438153)
- phenidone inhibits the reaction [Cholic Acid results in increased lipoxygenase pathway], in Colon, Intestinal Mucosa (PMID 6438153)
- phenidone inhibits the reaction [[Cholic Acid results in increased lipoxygenase pathway] which results in increased abundance of 12-Hydroxy-5,8,10,14-eicosatetraenoic Acid], in Colon, Intestinal Mucosa (PMID 6438153)
- [Cholesterol co-treated with Cholic Acid co-treated with Methionine] results in increased membrane lipid catabolic process, in Liver (PMID 11944195)
- [Cholic Acid co-treated with Cholesterol co-treated with Sunflower Oil] results in increased membrane lipid catabolic process, in Kidney (PMID 17124636)
- [Niacin co-treated with chromic chloride] inhibits the reaction [[Cholic Acid co-treated with Cholesterol co-treated with Sunflower Oil] results in increased membrane lipid catabolic process], in Kidney (PMID 17124636)
- [Sodium Fluoride affects metabolic process] which results in increased abundance of Cholic Acid, in Serum (PMID 34089294)
- Cholic Acid results in increased ornithine catabolic process, by decarboxylation, in Colon, Intestinal Mucosa (PMID 6438153)
- phenidone inhibits the reaction [Cholic Acid results in increased ornithine catabolic process, by decarboxylation], in Colon, Intestinal Mucosa (PMID 6438153)
- [Thioacetamide affects regulation of bile acid metabolic process] which results in increased abundance of Cholic Acid, in Serum (PMID 26222700)
- [ammonium 2,3,3,3-tetrafluoro-2-(heptafluoropropoxy)-propanoate affects steroid metabolic process] which results in decreased abundance of Cholic Acid, in Liver (PMID 38583503)
- [Cholesterol, Dietary co-treated with Cholic Acid] results in decreased superoxide dismutase activity, in Erythrocytes (PMID 33845646)
- [Cholesterol, Dietary co-treated with Cholic Acid] results in decreased superoxide dismutase activity, in Heart (PMID 33845646)
- zingerone inhibits the reaction [[Cholesterol, Dietary co-treated with Cholic Acid] results in decreased superoxide dismutase activity], in Erythrocytes (PMID 33845646)
- zingerone inhibits the reaction [[Cholesterol, Dietary co-treated with Cholic Acid] results in decreased superoxide dismutase activity], in Heart (PMID 33845646)
- Cholic Acid results in increased transepithelial transport, in Cecum, Intestinal Mucosa (PMID 35584729)
- Cholic Acid results in increased transepithelial transport, in Colon, Intestinal Mucosa (PMID 35584729)
- Cholic Acid results in increased transepithelial transport, in Ileum, Intestinal Mucosa (PMID 35584729)
- Cholic Acid results in increased transepithelial transport, in Intestinal Mucosa (PMID 35584729)
- [Cholic Acid results in increased transepithelial transport] which results in increased abundance of Chromium, in Urine (PMID 35584729)
- [Cholic Acid results in increased transepithelial transport] which results in increased abundance of fluorescein isothiocyanate dextran, in Plasma (PMID 35584729)
- [Cholic Acid results in increased transepithelial transport] which results in increased transport of Ions, in Colon, Intestinal Mucosa (PMID 35584729)
